# NEGR1
Organism: Homo sapiens
Protein name: Neuronal growth regulator 1

Receptors in cell-cell communication lists:
1. NEGR1 (Neuronal growth regulator 1): listed by CellChatDB v2, ConnectomeDB2025, NicheNet v1, NicheNet v2; NEGR signalling; cell-cell contact; KEGG: hsa04514; PMID 30956130
2. IGSF9B (Protein turtle homolog B): listed by Cellinker (via LIANA), NicheNet v2
3. CNTN1 (Contactin-1): listed by NicheNet v1; predicted
4. KIR2DS3 (Killer cell immunoglobulin-like receptor 2DS3): listed by NicheNet v2
5. NTM (Neurotrimin): listed by NicheNet v2
6. OPCML (Opioid-binding protein/cell adhesion molecule): listed by NicheNet v2
7. TNFRSF17 (Tumor necrosis factor receptor superfamily member 17): listed by NicheNet v2